transketolase (transketolase-1, TKL-1, UniProt Q8RWV0)

Organism: Arabidopsis thaliana
Cofactors: Thiamine pyrophosphate
EC: 2.2.1.1

Reactions catalysed:
Fructose 6-phosphate + D-Glyceraldehyde 3-phosphate <=> Xylulose 5-phosphate + D-Erythrose 4-phosphate
D-Glyceraldehyde 3-phosphate + D-sedoheptulose 7-phosphate <=> Xylulose 5-phosphate + D-Ribose 5-phosphate

Function:
Transketolase is an enzyme in the chloroplast that catalyzes two different reactions: glyceraldehyde-3-phosphate and either fructose-6-phosphate or sedoheptulose-7-phosphate is interconverted into xylulose 5-phosphate and either erythrose-4-phosphate or ribose-5-phosphate respectively. It requires a divalent metal cation and thiamine diphosphate as cofactors. In Arabidopsis thaliana, it is encoded by two differentially expressed genes (TKL-1, TKL-2).